Organism: Homo sapiens

Complexes listed under this subunit:
- GABA_byGAD1_and_SLC6A1: SLC6A1, [this subunit] [CellChatDB, CellPhoneDB]
- GABA_byGAD1_and_SLC6A6: SLC6A6, [this subunit] [CellChatDB, CellPhoneDB]
- GABA_byGAD1_and_SLC6A8: SLC6A8, [this subunit] [CellChatDB, CellPhoneDB]
- GABA_byGAD1_and_SLC32A1: [this subunit], SLC32A1 [CellChatDB, CellPhoneDB]
- GABA_byGAD1_and_SLC6A11: SLC6A11, [this subunit] [CellChatDB, CellPhoneDB]
- GABA_byGAD1_and_SLC6A12: SLC6A12, [this subunit] [CellChatDB, CellPhoneDB]
- GABA_byGAD1_and_SLC6A13: [this subunit], SLC6A13 [CellChatDB, CellPhoneDB]
- Glutamate decarboxylase 1/2 complex: GAD2, [this subunit] [ComplexPortal; PMID 14755292, 20636380]
- Glutamate decarboxylase 1 complex: [this subunit] x2 [ComplexPortal, PDB; PMID 17384644, 14755292, 20636380; PDB:3vp6, PDB:2okj]

Subunit: GAD1